Reaction: Gibberellin A5 <-> Gibberellin A6 (SABIO-RK)
Pathways: Diterpenoid biosynthesis
KEGG Reaction: R06348